# 3-succinoylpyridine monooxygenase subunit A
KEGG ortholog K20171
Symbol: spmA

[Reactions catalysed]
* 3-Succinoylpyridine + H2O + Acceptor <=> 6-Hydroxy-3-succinoylpyridine + Reduced acceptor (R11179)

[Pathways]
* Nicotinate and nicotinamide metabolism (map00760)
* Metabolic pathways (map01100)
* Microbial metabolism in diverse environments (map01120)

[Modules]
* Nicotine degradation, pyrrolidine pathway, nicotine => succinate semialdehyde (M00811)

[Cross-references]
* COG: COG1529

[References]
* Tang H et al. Systematic unraveling of the unsolved pathway of nicotine degradation in Pseudomonas. PLoS Genet 9:e1003923 (2013) doi:10.1371/journal.pgen.1003923
